HOXA3 (Homo sapiens): relations recorded in Comparative Toxicogenomics Database
Gene-to-gene relations here were derived automatically, often by joining two papers through a shared chemical. They need not mean that one gene acts on the other.

HOXA3 is affected by Arsenic Trioxide [PMID 26705709]; CGP 52608 [PMID 28238834]; Gold [PMID 36057382]; Resveratrol [PMID 23557933]; S-(1,2-dichlorovinyl)-L-cysteine [PMID 33725128, 35811015]; aflatoxin B1 [PMID 27153756]; all-trans-retinoic acid [PMID 9894676, 16604517, 17185360, 20488242, 21934132]; amosite asbestos [PMID 29626692]; benzo[a]pyrene [PMID 26238291, 27901495, 32234424]; benzo[a]pyrene diol epoxide I [PMID 19150397]; bis(2-ethylhexyl) phthalate [PMID 31163220]; bisphenol A [PMID 27685785, 30951980, 31601247]; butanal [PMID 26079696]; crocidolite asbestos [PMID 29626692]; cyclosporin A [PMID 20106945, 25562108]; fulvestrant [PMID 31601247]; iron dichloride [PMID 35984750]; leflunomide [PMID 28988120]; lipopolysaccharide [PMID 35811015]; nickel atom [PMID 24768652, 25583101]; nickel sulfate [PMID 22714537]; paracetamol [PMID 29067470, 33387578]; quercetin [PMID 21632981]; triclosan [PMID 30510588]; valproic acid [PMID 17292431, 23179753, 24896083, 25979313].
HOXA3 is in a complex with RORA.